esf1 (ZFIN:ZDB-GENE-030131-4917)
Organism: Danio rerio
Type: Gene Ontology causal activity model

Annotated activities:
- esf1 acts causally upstream of or within neural crest cell development [mutant phenotype: PMID 30073783]
- esf1 acts causally upstream of or within pharyngeal system development [mutant phenotype: PMID 30073783]
- esf1 acts causally upstream of or within rRNA processing [mutant phenotype: PMID 30073783]